Pathway figure: Symbiont population control by host-symbiont metabolic interaction in Symbiodiniaceae-cnidarian associations
Paper: Symbiont population control by host-symbiont metabolic interaction in Symbiodiniaceae-cnidarian associations. Tingting Xiang, et al. Nat Commun. 2020;11:108. PMC6949306, F3

Caption: a Cellular C-to-nitrogen (C/N) ratios in hospite and in N-replete and N-depleted cultured SSB01. b The purine-degradation pathway in which the metabolites' background colors indicate their fold-changes in hospite relative to cultured SSB01. Metabolites with no background color were not detected. The heat-map in the lower-right corner shows the log2 fold-changes (Log2FC) of metabolite abundances. c Transcript levels for guanine deaminase (s6_17309) in hospite and in cultured SSB01 indicated by transcripts per kilobase million (TPM). Means ± SEM for three independent trials are shown with the p-values (two-sided t-test) for the probabilities that the differences observed were significant (***p-value < 0.001; **p-value < 0.01). Source data are provided as a Source Data file.
